Organism: Homo sapiens
Source: CORUM
Cell line: erythrocytes
Purification: coimmunoprecipitation; confocal microscopy
Reference: PMID 19466745

Subunits (2):
- TSHR (thyroid stimulating hormone receptor): Thyrotropin receptor
- ATP1A1 (ATPase Na+/K+ transporting subunit alpha 1): Sodium/potassium-transporting ATPase subunit alpha-1

Complex: ATP1A1-TSHR complex
Thyroid stimulating hormone (TSH) binds to a specific TSH receptor (TSHR) which activates adenylate cyclase and increases cAMP levels in thyroidal cells. Studies have reported the presence of TSH receptor in several extra-thyroidal cell types, including erythrocytes. TSH induces co-localization of TSH receptor and Na/K-ATPase in human erythrocytes (PMID: 19466745).
Functions: G protein-coupled receptor signaling pathway; adenylate cyclase-activating G protein-coupled receptor signaling pathway; thyroid-stimulating hormone signaling pathway
